Reaction: Reduced acceptor + (3R)-1,2-didehydro-3-hydroxy-16-methoxy-2,3-dihydrotabersonine = (3R)-3-hydroxy-16-methoxy-2,3-dihydrotabersonine + Acceptor
Not balanced or not checked.
Compounds:
- Reduced acceptor (MNXM1102419; keggC:C00030)
- (3R)-1,2-didehydro-3-hydroxy-16-methoxy-2,3-dihydrotabersonine (MNXM176648; chebi:136640), C22H27N2O4, charge 1, SMILES CC[C@]12C=CC[NH+]3CC[C@]4(C(=NC5=C4C=CC(OC)=C5)[C@@](O)(C(=O)OC)C1)[C@@H]32
- (3R)-3-hydroxy-16-methoxy-2,3-dihydrotabersonine (MNXM1988; chebi:58485), C22H29N2O4, charge 1, SMILES CC[C@]12C=CC[NH+]3CC[C@@]4(C5=C(C=C(OC)C=C5)N[C@H]4[C@@](O)(C(=O)OC)C1)[C@@H]32
- Acceptor (MNXM8975; keggC:C00028)

The same reaction in each source database:
- KEGG: 16-Methoxy-2,3-dihydro-3-hydroxytabersonine + Acceptor <=> (3R)-3-Hydroxy-16-methoxy-1,2-didehydro-2,3-dihydrotabersonine + Reduced acceptor

Names: (3R)-3-hydroxy-16-methoxy-2,3-dihydrotabersonine:acceptor oxidoreductase; 3-hydroxy-1,2-didehydro-2,3-dihydrotabersonine reductase
EC numbers: 1.1.99.41 (3-hydroxy-1,2-didehydro-2,3-dihydrotabersonine reductase)
Source identifiers: KEGG R11777
MetaNetX MNXR163482
